Teichoic acid biosynthesis in Plasmodium vivax Sal-1
Subsystem of iAM_Pv461, a genome-scale metabolic model of Plasmodium vivax Sal-1. It holds 1 reaction and 1 gene.
The model file names no subsystems; reactions are grouped by the subsystem or pathway that their identifiers have in BiGG, VMH, KEGG or MetaCyc, so a group may be only a fragment of its pathway.

1. Trans-hexaprenyltranstransferase, EC 2.5.1.-
   All trans Hexaprenyl diphosphate + Isopentenyl diphosphate -> All-trans-Heptaprenyl diphosphate + Diphosphate  (cytosol)
   Genes: PVX_003575